The reduction of CZO by H2
Tandem bulk oxygen diffusion and surface reactions in reducible metal oxides control redox cycle dynamics. Quentin Kim, et al. Nat Commun. 2026;17(NA). PMC13247156, F4

a Pressure-corrected free energy (ΔGrel) pathway of the initial reduction of the (111) facet of CZO by H2, evaluated at T = 500 °C, /documentclass[12pt]{minimal} /usepackage{amsmath} /usepackage{wasysym} /usepackage{amsfonts} /usepackage{amssymb} /usepackage{amsbsy} /usepackage{mathrsfs} /usepackage{upgreek} /setlength{/oddsidemargin}{-69pt} /begin{document}$${P}_{{{/rm{H}}}_{2}}={10}^{-1}$$/end{document}PH2=10−1 atm, and /documentclass[12pt]{minimal} /usepackage{amsmath} /usepackage{wasysym} /usepackage{amsfonts} /usepackage{amssymb} /usepackage{amsbsy} /usepackage{mathrsfs} /usepackage{upgreek} /setlength{/oddsidemargin}{-69pt} /begin{document}$${P}_{{{/rm{H}}}_{2}{/rm{O}}}={10}^{-2}$$/end{document}PH2O=10−2 atm. Free energies of intermediates and transition states calculated at the PBE + U + D3BJ level are shown in black, while those of kinetically relevant states calculated using single-point (SP) calculations at the HSE06 + D3BJ level are shown in red and blue, corresponding to the use of 25% and 15% exact exchange (α), respectively. b Geometry of the transition state (TS) of H transfer from Zr to OZr,s. c Geometry of a pair of H-OZr,s groups produced by the TS shown in (b)
